Organism: Klebsiella oxytoca

Sub-pathway: L-histidine from 5-phospho-alpha-D-ribose 1-diphosphate
Step 5 of 9: Imidazole glycerol phosphate synthase subunit HisF, gene hisF, UniProt P45603, EC 4.3.2.10
  5-[(5-phospho-1-deoxy-D-ribulos-1-ylimino)methylamino]-1-(5-phospho-beta-D-ribosyl)imidazole-4-carboxamide + L-glutamine = D-erythro-1-(imidazol-4-yl)glycerol 3-phosphate + 5-amino-1-(5-phospho-beta-D-ribosyl)imidazole-4-carboxamide + L-glutamate + H(+) [RHEA:24793]
  Location: Cytoplasm
  Function: IGPS catalyzes the conversion of PRFAR and glutamine to IGP, AICAR and glutamate. The HisF subunit catalyzes the cyclization activity that produces IGP and AICAR from PRFAR using the ammonia provided by the HisH subunit (By similarity).

Pathway: L-histidine biosynthesis (amino-acid biosynthesis) in Klebsiella oxytoca.
